Glycine, serine and threonine metabolism in an organism that the file does not name
Subsystem of OptFlux repository model iRsp1095, a genome-scale metabolic model of an organism that the file does not name. It holds 26 reactions.

1. (R)-1-Aminopropan-2-ol:NAD+ oxidoreductase (RXN0409)
   NAD + (R)-1-Aminopropan-2-ol <=> Aminoacetone + NADH  (cytosol)

2. dimethylglycine dehydrogenase (RXN0405)
   FAD + H2O + N,N-Dimethylglycine <=> Sarcosine + Formaldehyde + FADH2  (cytosol)

3. putative sarcosine oxidase (RXN0406)
   Sarcosine + H2O + Oxygen => H2O2 + Formaldehyde + Glycine  (cytosol)

4. glycine cleavage system aminomethyltransferase T (RXN0402)
   Tetrahydrofolate + Glycine + NAD => NH3 + 5,10-Methylenetetrahydrofolate + NADH + CO2  (cytosol)

5. putative sarcosine oxidase (RXN1443)
   5,10-Methylenetetrahydrofolate + 3-Methyl-2-oxobutanoicacid + H2O => 2-Dehydropantoate + Tetrahydrofolate  (cytosol)

6. glycine cleavage system aminomethyltransferase T (RXN0401)
   H + Tetrahydrofolate + S-Aminomethyldihydrolipoylprotein => NH3 + 5,10-Methylenetetrahydrofolate + Dihydrolipoylprotein  (cytosol)

7. serine hydroxymethyltransferase (RXN0392)
   5,10-Methylenetetrahydrofolate + H2O + Glycine <=> L-Serine + Tetrahydrofolate  (cytosol)

8. L-serine ammonia-lyase (RXN0407)
   L-Serine => NH3 + Pyruvate  (cytosol)

9. serine-pyruvate aminotransferase/aspartate aminotransferase (RXN0393)
   Glyoxylate + L-Serine <=> Glycine + Hydroxypyruvate  (cytosol)

10. 2-amino-3-ketobutyrate coenzyme A ligase (RXN0398)
   Glycine + Acetyl-CoA <=> L-2-Amino-3-oxobutanoicacid + CoA  (cytosol)

11. RXN0408
   L-2-Amino-3-oxobutanoicacid + H => Aminoacetone + CO2  (cytosol)

12. L-threonine 3-dehydrogenase (RXN0399)
   L-Threonine + NAD <=> L-2-Amino-3-oxobutanoicacid + H + NADH  (cytosol)

13. glycine dehydrogenase (RXN0387)
   Glycine + Lipoylprotein <=> CO2 + S-Aminomethyldihydrolipoylprotein  (cytosol)

14. choline dehydrogenase (RXN0403)
   Choline + FAD <=> Betainealdehyde + FADH2  (cytosol)

15. betaine aldehyde dehydrogenase (RXN0404)
   Betainealdehyde + H2O + NAD <=> Betaine + 2 H + NADH  (cytosol)

16. glycine cleavage system aminomethyltransferase T (RXN0400)
   5-Formyltetrahydrofolate + H <=> 5,10-Methenyltetrahydrofolate + H2O  (cytosol)

17. phosphoserine aminotransferase (RXN0396)
   2-Oxoglutarate + O-Phospho-4-hydroxy-L-threonine <=> 2-Oxo-3-hydroxy-4-phosphobutanoate + L-Glutamate  (cytosol)

18. phosphoserine aminotransferase (RXN0395)
   O-Phospho-L-serine + 2-Oxoglutarate <=> 3-Phosphonooxypyruvate + L-Glutamate  (cytosol)

19. D-isomer specific 2-hydroxyacid dehydrogenase, NAD binding subunit (RXN0397)
   NAD + 3-Phospho-D-glycerate <=> 3-Phosphonooxypyruvate + H + NADH  (cytosol)

20. phosphoserine phosphatase (RXN0394)
   O-Phospho-L-serine + H2O => L-Serine + Orthophosphate  (cytosol)

21. threonine synthase (RXN0389)
   H2O + O-Phospho-4-hydroxy-L-threonine => 4-Hydroxy-L-threonine + Orthophosphate  (cytosol)

22. homoserine dehydrogenase (RXN0385)
   L-Homoserine + NADP <=> H + L-Aspartate4-semialdehyde + NADPH  (cytosol)

23. RXN1273
   L-Homoserine + ATP <=> H + O-Phospho-L-homoserine + ADP  (cytosol)

24. threonine synthase (RXN0388)
   H2O + O-Phospho-L-homoserine => L-Threonine + Orthophosphate  (cytosol)

25. L-threonine aldolase (RXN0390)
   L-Threonine => Acetaldehyde + Glycine  (cytosol)

26. L-threonine ammonia-lyase (RXN0386)
   L-Threonine => NH3 + 2-Oxobutanoate  (cytosol)